Pathway: AMP biosynthesis via de novo pathway
Organism: Erythrobacter litoralis (strain HTCC2594)

Class: Purine metabolism

Sub-pathway: AMP from IMP
Step 1 of 2: Adenylosuccinate synthetase, gene purA (ELI_01995), UniProt Q2NCV0, EC 6.3.4.4
  IMP + L-aspartate + GTP = N(6)-(1,2-dicarboxyethyl)-AMP + GDP + phosphate + 2 H(+) [RHEA:15753]
  Cofactors: Mg(2+)
  Location: Cytoplasm
  Function: Plays an important role in the de novo pathway of purine nucleotide biosynthesis. Catalyzes the first committed step in the biosynthesis of AMP from IMP.
  Evidence for the pathway: by sequence model
